# P2RY1-P2RY11 complex

Organism: Homo sapiens
Source: CORUM
Cell line: HEK293 cells
Purification: coimmunoprecipitation; fluorescent resonance energy transfer
Reference: PMID 17824841

A striking functional consequence of the interaction between the P2Y11 receptor and the P2Y1 receptor was found, where this interaction promotes agonist-induced internalization of the P2Y11 receptor. This is remarkable because the P2Y11 receptor by itself is not able to undergo endocytosis (PMID: 17824841),

Subunits (2):
- P2RY1 (purinergic receptor P2Y1): P2Y purinoceptor 1
- P2RY11 (purinergic receptor P2Y11): P2Y purinoceptor 11

Functions: G protein-coupled receptor signaling pathway; receptor internalization; G protein-coupled purinergic nucleotide receptor signaling pathway; purinergic nucleotide receptor signaling pathway; cellular response to ATP
Disease: The heterodimer of P2Y1R and A87T mutation P2Y11R (a single-nucleotide polymorphism, SNP) may be a new target to treat vascular inflammation-related diseases because the pathological effect only appears when these receptors are co-expressed (PMID: 34274353).
